# N-Desmethyltamoxifen <=> N,N-Didesmethyltamoxifen
KEGG reaction R08272

Equation:
N-Desmethyltamoxifen <=> N,N-Didesmethyltamoxifen

Compounds:
N-Desmethyltamoxifen (C16546, C25H27NO)
N,N-Didesmethyltamoxifen (C16548, C24H25NO)

Substrate-product pairs:
N-Desmethyltamoxifen / N,N-Didesmethyltamoxifen (RC00060)

Pathways:
Drug metabolism - cytochrome P450 (map00982)

Enzymes:
(EC 1.14.14.-)

Orthologs:
cytochrome P450 family 3 subfamily A4 (CYP3A4, K17689): human CYP3A4

Comment:
CYP3A4
incomplete reaction
